B4GALT4-AS1 (Homo sapiens): relations recorded in Comparative Toxicogenomics Database

B4GALT4-AS1 is affected by Aflatoxin B2 alpha [PMID 30157460]; sodium arsenite [PMID 34032870].